Organism: Macrococcus caseolyticus JCSC5402
Source: RegPrecise 3
Regulator type: RNA regulatory element
Size: 1 genes in 1 operons
Method: comparative genomics reconstruction; positions are relative to the first gene's start codon

Regulated operons:
- glyS. Element: TTTATAAAAGTGAGT... at -115 (score 29). Genes: glyS (MCCL_1217): Glycyl-tRNA synthetase (EC 6.1.1.14).

Regulon: T-box(Gly) regulon
Biological process: Amino acid metabolism
Effector: Gly-tRNA
Regulator family: RF00230
Regulog: T-box(Gly) - Staphylococcaceae
